Oxidative stress determines the bone loss associated with bone ageing
How Physical Activity across the Lifespan Can Reduce the Impact of Bone Ageing: A Literature Review. Maria Felicia Faienza, et al. Int J Environ Res Public Health. 2020 Mar;17(6):1862. PMC7143872, F2

Oxidative stress determines the bone loss associated with bone ageing. The reactive oxygen species (ROS)-activated FOXO (Forkhead box O) transcription divert β-catenin away from Wnt signaling pathway, leading to decreased osteoblastogenesis.

Possible Homo sapiens genes, matched automatically to the figure's text: FOXO6, FOXO1, FOXO3, FOXO4, WNT1, WNT5A, WNT6, WNT7A, WNT8A, WNT8B, WNT10B, WNT2B, WNT16, WNT2, WNT3, WNT7B, WNT11, WNT9A, WNT9B, WNT4, WNT10A, WNT5B, WNT3A, CTNNB1
